Possible Homo sapiens genes, matched automatically to the figure's text: PAEP, THRB, GALP, THRA, MAP4K3, RPE, RPIA, METTL2B, RASA1, PRKG1, PHGDH, MAL, EIF2AK3, GANAB, NAGS, DLAT, DLD, PDHA1, PDHA2, PDHB, PDHX, PTCRA, LDHA, CIT, ACE

Caption: Key metabolic pathway for construction of an inducer-free l-homoserine-producing strain. The red crosses indicate that the genes are disrupted. The green arrows indicate that pathways are overexpressed. Glu, glucose; G6P, glucose 6-phosphate; F6P, fructose 6-phosphate; F1,6P, fructose-1,6-diphosphate; 6PG, 6-phosphogluconolactone; X5P, xylulose 5-phosphate; GAP, glyceraldehyde 3-phosphate; G3P, 3-phosphate-glycerate; G2P, 2-phosphate-glycerate; SER, serine; PEP, phosphoenolpyruvate; Ace-CoA, acetyl-CoA; PYR, pyruvate; LAC, lactate; ACE, acetate; CIT, citrate; ICL, isocitrate; α-KG, α-ketoglutarate; SUCC, succinyl-CoA; SUC, succinate; FUM, fumarate; MAL, l-malate; OAA, oxaloacetate; ASP, l-aspartate; ASP-P, l-aspartate 4-semialdehyde; ASP-SA, l-aspartate 4-semialdehyde; HS, l-homoserine; LYS, l-lysine; THR, l-threonine; OSH, O-succinyl homoserine.
Paper: Multiplex Design of the Metabolic Network for Production of l-Homoserine in Escherichia coli. Peng Liu, et al. Appl Environ Microbiol. 2020 Oct;86(20):e01477-20. PMC7531971, F1
Pathway figure: Key metabolic pathway for construction of an inducer-free l-homoserine-producing strain
